benzoin aldolase (EC 4.1.2.38): catalytic mechanism

Thiamine diphosphate dependent benzaldehyde lyase (BAL) from Pseudomonas fluorescens catalyses the cleavage of (R)-benzoin producing two molecules of benzaldehyde. This allows the bacterium to grow on (R)-benzoin as its only carbon and energy source. The reverse reaction is catalysed by benzoylformate decarboxylase (BFD). The X-ray structure of BAL was compared to that of BFD and pyruvate decarboxylase (PDC) in order to determine which residues are likely to have catalytic roles and should be analysed by point mutations. BAL looses its catalytic activity upon treatment with EDTA but activity can be restored by addition of 1millimolar MgCl2, MnSO4 or CaSO4.
Reference protein: Q9F4L3
Reaction: benzoin (CHEBI:17682) => 2 benzaldehyde (CHEBI:17169)

Catalytic residues:
- Gly419 (Gly419 in PDB 2ag0 chain A, CATH 3.40.50.970), main-C: electrostatic stabiliser, hydrogen bond acceptor
- His29 (His29 in PDB 2ag0 chain B, CATH 3.40.50.970): hydrogen bond acceptor, hydrogen bond donor, proton acceptor, proton donor
- Glu50 (Glu50 in PDB 2ag0 chain B, CATH 3.40.50.970): hydrogen bond acceptor, hydrogen bond donor, proton acceptor, proton donor
- Gln113 (Gln113 in PDB 2ag0 chain B, CATH 3.40.50.970): electrostatic stabiliser, hydrogen bond acceptor

Mechanism proposal 1 (rating 3 of 3): (R)-benzoin is cleaved producing two molecules of benzaldehyde. Thiamine diphosphate (ThDP) is activated by the deprotonation of a carbon and the carbanion reacts with (R)-benzoin producing a tetrahedral intermediate. Benzaldehyde is eliminated leaving an enamine. At low benzaldehyde concentration the enamine is protonated via a water molecule attached to His29 and then the other benzaldehyde molecule is released. Alternatively, at high benzaldehyde concentration carboligation of the enamine with another benzaldehyde molecule generates (R)-benzoin but this does not occur under normal circumstances. In fact, alteration of a single residue (A28S) converts benzaldehyde lyase into a benzoylformate decarboxylase.
Step 1. Glu50B deprotonates the thiamine diphosphate cofactor, which initiates double bond rearrangement that results in the deprotonation of the N=CH-S group, activating the cofactor.
Step 2. The carbanion of thiamine diphosphate attacks the carbonyl carbon of benzoin in a nucleophilic addition. Kneen et al. suggest that the protonation event might be mediated through a water molecule and the His29B, with the Gln113B activating the His29B [PMID:16226928].
Step 3. His29B deprotonates one of the hydroxyl groups (again, mediated through a water molecule) of the bound intermediate, initiating an elimination that productes one of the benzaldehyde products. Thiamine diphosphate acts as an electron sink.
Step 4. Thiamine diphosphate initiates a double bond rearrangement, which results in the intermediate being protonated by His29B.
Step 5. His29B deprotonates the second hydroxyl group of the intermediate, initiating an elimination that results in a reformation of the carbanionic activated cofactor and the second benzaldehyde product.)Substrates=(M0221-I3,2ag0-His29B
Step 6. The carbanion of the thiamine diphosphate cofactor deprotonates the adjacent amine, which initiates double bond rearrangement that results in the deprotonation of Glu50B.
Chemical components: bimolecular nucleophilic addition, native state of cofactor regenerated, inferred reaction step, bimolecular elimination, overall product formed, native state of enzyme regenerated, proton relay, assisted tautomerisation (not keto-enol), aldol addition, intermediate collapse, cofactor used, overall reactant used, intermediate formation, proton transfer
References: Structure and mechanism of the ThDP-dependent benzaldehyde lyase from Pseudomonas fluorescens (PMID:16302970); Tetrahedral Intermediates in Thiamin Diphosphate-Dependent Decarboxylations Exist as a 1‘,4‘-Imino Tautomeric Form of the Coenzyme, Unlike the Michaelis Complex or the Free Coenzyme† (PMID:15157089); Exploring the active site of benzaldehyde lyase by modeling and mutagenesis (PMID:16226928); Probing the active center of benzaldehyde lyase with substitutions and the pseudosubstrate analogue benzoylphosphonic acid methyl ester. (PMID:18570438); Mechanism of benzaldehyde lyase studied via thiamin diphosphate-bound intermediates and kinetic isotope effects. (PMID:18314961)
